TTYH3: pathway-derived functional interactions
Reactome functional interaction network. Organism: Homo sapiens.

- TTYH3 is acted on by [activation] CLCA1, CLCA2, CLCA4.